Complex: Telomerase holoenzyme
Species: Homo sapiens
Database: CORUM
Description: .
Functions: telomerase activity; telomerase holoenzyme complex
Disease: Telomerase is associated with various diseases such as cancer, dyskeratosis congenita, bone marrow failure and idiopathic pulmonary fibrosis
Cell line: HeLa S3 cells
Purification: coimmunoprecipitation
Reference: PMID 19179534

Subunits (7):
- NOP10 (NOP10 ribonucleoprotein): H/ACA ribonucleoprotein complex subunit 3
- TERT (telomerase reverse transcriptase): Telomerase reverse transcriptase
- SMG6 (SMG6 nonsense mediated mRNA decay factor): Telomerase-binding protein EST1A
- WRAP53 (WD repeat containing antisense to TP53): Telomerase Cajal body protein 1
- NHP2 (NHP2 ribonucleoprotein): H/ACA ribonucleoprotein complex subunit 2
- GAR1 (GAR1 ribonucleoprotein): H/ACA ribonucleoprotein complex subunit 1
- DKC1 (dyskerin pseudouridine synthase 1): H/ACA ribonucleoprotein complex subunit DKC1
